Ankrah2021 - Genome scale metabolic model of Drosophila gut microbe Acetobacter pomorum (BioModels MODEL2002040003): Vitamin B7 (biotin) biosynthesis
Organism: Acetobacter pomorum
15 reactions and 11 genes.

1. Malonyl-CoA methyltransferase, EC 2.1.1.197
   S-Adenosyl-L-methionine + Malonyl-CoA -> S-Adenosyl-L-homocysteine + malonyl-CoA methyl ester  (cytoplasm)
   Genes: ApDm4_0727

2. 3-Oxo-glutaryl-[ACP] methyl ester synthase
   H+ + Malonyl-[acyl-carrier protein] + malonyl-CoA methyl ester -> CO2 + CoA + 3-Oxo-glutaryl-[acyl-carrier protein] methyl ester  (cytoplasm)
   Genes: ApDm4_0082

3. 3-Oxo-glutaryl-[ACP] methyl ester reductase, EC 1.1.1.100
   H+ + NADPH + 3-Oxo-glutaryl-[acyl-carrier protein] methyl ester -> 3-Hydroxyglutaryl-[acyl-carrier protein] methyl ester + NADP+  (cytoplasm)
   Genes: ApDm4_0642

4. 3-Oxo-glutaryl-[ACP] methyl ester dehydratase, EC 4.2.1.59
   3-Hydroxyglutaryl-[acyl-carrier protein] methyl ester -> Enoylglutaryl-[acyl-carrier protein] methyl ester + H2O  (cytoplasm)
   Genes: ApDm4_2660

5. Enoylglutaryl-[ACP] methyl ester reductase, EC 1.3.1.10
   Enoylglutaryl-[acyl-carrier protein] methyl ester + H+ + NADPH -> Glutaryl-[acyl-carrier protein] methyl ester + NADP+  (cytoplasm)
   Genes: ApDm4_0668

6. 3-Oxo-pimeloyl-[ACP] methyl ester synthase, EC 2.3.1.179
   Glutaryl-[acyl-carrier protein] methyl ester + H+ + Malonyl-[acyl-carrier protein] -> acyl carrier protein + CO2 + 3-Oxo-pimeloyl-[acyl-carrier protein] methyl ester  (cytoplasm)
   Genes: ApDm4_0645

7. 3-Oxo-pimeloyl-[ACP] methyl ester reductase, EC 1.1.1.100
   H+ + NADPH + 3-Oxo-pimeloyl-[acyl-carrier protein] methyl ester -> 3-Hydroxypimeloyl-[acyl-carrier protein] methyl ester + NADP+  (cytoplasm)
   Genes: ApDm4_0642

8. 3-Oxo-pimeloyl-[ACP] methyl ester dehydratase, EC 4.2.1.59
   3-Hydroxypimeloyl-[acyl-carrier protein] methyl ester -> Enoylpimeloyl-[acyl-carrier protein] methyl ester + H2O  (cytoplasm)
   Genes: ApDm4_2660

9. Enoylpimeloyl-[ACP] methyl ester reductase, EC 1.3.1.10
   Enoylpimeloyl-[acyl-carrier protein] methyl ester + H+ + NADPH -> NADP+ + Pimeloyl-[acyl-carrier protein] methyl ester  (cytoplasm)
   Genes: ApDm4_0668

10. Pimeloyl-[ACP] methyl ester esterase, EC 3.1.1.85
   H2O + Pimeloyl-[acyl-carrier protein] methyl ester -> Methanol + Pimeloyl-[acyl-carrier protein]  (cytoplasm)
   Genes: ApDm4_0728

11. 8-amino-7-oxononanoate synthase, EC 2.3.1.47
   L-Alanine + Pimeloyl-[acyl-carrier protein] -> 8-Amino-7-oxononanoate + acyl carrier protein + CO2  (cytoplasm)
   Genes: ApDm4_1673 or ApDm4_0729

12. Adenosylmethionine-8-amino-7-oxononanoate transaminase, EC 2.6.1.62
   8-Amino-7-oxononanoate + S-Adenosyl-L-methionine <-> S-Adenosyl-4-methylthio-2-oxobutanoate + 7,8-Diaminononanoate  (cytoplasm)
   Genes: ApDm4_0730

13. Dethiobiotin synthase, EC 6.3.3.3
   ATP + CO2 + 7,8-Diaminononanoate -> ADP + Dethiobiotin + 3 H+ + Phosphate  (cytoplasm)
   Genes: ApDm4_0727

14. Biotin synthase, EC 2.8.1.6
   [2Fe-2S] iron-sulfur cluster + S-Adenosyl-L-methionine + Dethiobiotin -> [2Fe-1S] desulfurated iron-sulfur cluster + Biotin + 5'-Deoxyadenosine + H+ + L-Methionine  (cytoplasm)
   Genes: ApDm4_0660

15. 8-amino-7-oxononanoate synthase, EC 2.3.1.47
   L-Alanine + H+ + Pimeloyl-CoA -> 8-Amino-7-oxononanoate + CO2 + CoA  (cytoplasm)
   Genes: ApDm4_1673 or ApDm4_0729